MNXR144306: sterol 3beta-glucosyltransferase

Reaction: UDP + Solasodine 3beta-D-glucoside = solasodine + UDP-alpha-D-glucose
Not balanced or not checked.
Compounds:
- UDP (MNXM1102128; chebi:58223), C9H11N2O12P2, charge -3, SMILES O=C1C=CN([C@@H]2O[C@H](COP(=O)([O-])OP(=O)([O-])[O-])[C@@H](O)[C@H]2O)C(=O)N1
- Solasodine 3beta-D-glucoside (MNXM169121; sabiorkM:25284)
- solasodine (MNXM1108323; chebi:145043), C27H44NO2, charge 1, SMILES C[C@@H]1CC[C@@]2([NH2+]C1)O[C@H]1C[C@H]3[C@@H]4CC=C5C[C@@H](O)CC[C@]5(C)[C@H]4CC[C@]3(C)[C@H]1[C@@H]2C
- UDP-alpha-D-glucose (MNXM1364019; chebi:58885), C15H22N2O17P2, charge -2, SMILES O=C1C=CN([C@@H]2O[C@H](COP(=O)([O-])OP(=O)([O-])O[C@H]3O[C@H](CO)[C@@H](O)[C@H](O)[C@H]3O)[C@@H](O)[C@H]2O)C(=O)N1
EC numbers: 2.4.1.173 (sterol 3beta-glucosyltransferase)

The same reaction in each source database:
- SABIO-RK 10327: UDPglucose + Solasodine = UDP + Solasodine 3beta-D-glucoside
